# Pepsin Drug Metabolism (SMP0129156)

Organism: Homo sapiens
Category: Metabolite Pathway / Metabolic

## Compounds and other labels in the diagram
Amino acids; Protein